Left side:
- butan-2-one: CHEBI:28398; formula C4H8O, charge 0; SMILES CCC(C)=O
- hydrogen cyanide: CHEBI:18407; formula CHN, charge 0; SMILES C#N
Right side:
- 2-hydroxy-2-methylbutanenitrile: CHEBI:60954; formula C5H9NO, charge 0; SMILES CCC(C)(O)C#N
Reaction SMILES (left to right): CCC(C)=O.C#N>>CCC(C)(O)C#N
Status: approved, chemically balanced.

Enzymes curated in Swiss-Prot (2 proteins, 2 organisms):
- Manihot esculenta (Cassava) (Jatropha manihot): HNL, (S)-hydroxynitrile lyase (P52705; physiological direction right-to-left; experimental; PMID:8203915)
- Hevea brasiliensis (Para rubber tree) (Siphonia brasiliensis): HNL, (S)-hydroxynitrile lyase (P52704; physiological direction right-to-left; curator inference)

These participants make up RHEA:77467: butan-2-one + hydrogen cyanide = 2-hydroxy-2-methylbutanenitrile
Comment: Published in: Förster S., Roos J., Effenberger F., Wajant H. and Sprauer A. The first recombinant hydroxynitrile lyase and its application in the synthesis of (S)-cyanohydrins. Angew. Chem. Int. Ed. Engl. 35:437-439 (1996) DOI=10.1002/anie.199604371
